TBC1D7: innate immunity interactions
Curated in InnateDB. Organism: Homo sapiens.

- APP interacts with TBC1D7 (physical association). protein array, PMID 21832049
- Complex of 3 interactors (physical association). coimmunoprecipitation, kidney cell line, PMID 17658474; anti tag coimmunoprecipitation, kidney cell line, PMID 17658474; pull down, kidney cell line, PMID 17658474
- IKBKG interacts with TBC1D7 (physical association). protein array, PMID 20098747
- TBC1D7 interacts with TSC1 (physical association). anti tag coimmunoprecipitation, kidney cell line, PMID 17658474; affinity chromatography technology, PMID 17658474